# PerR regulon

Organism: Bacillus clausii KSM-K16
Source: RegPrecise 3
Regulator type: Transcription factor
Regulation mode: repressor
Size: 9 genes in 4 operons
Method: comparative genomics reconstruction; positions are relative to the first gene's start codon

Regulated operons:
- zosA. Sites: TGATAATTATTATCA at -150 (score 4.8); TTAAAATAATTGAAA at -30 (score 4.4). Genes: zosA (ABC3349): Zn(2+)-translocating P-type ATPase.
- perR. Site: TTATAATTAATATAA at -50 (score 5.2). Genes: perR (ABC1322): Transcriptional regulator of peroxide stress response, Fur family.
- hemA-hemX-hemC-hemD-hemB-hemL. Site: TTAGACATGTTATAA at -93 (score 4.1). Genes: hemA (ABC2632): Glutamyl-tRNA reductase (EC 1.2.1.70); hemX (ABC2631): HemX protein, negative effector of steady-state concentration of glutamyl-tRNA reductase; hemC (ABC2630): Porphobilinogen deaminase (EC 2.5.1.61); hemD (ABC2629): Uroporphyrinogen-III synthase (EC 4.2.1.75); hemB (ABC2628): Delta-aminolevulinic acid dehydratase (EC 4.2.1.24); hemL (ABC2627): Glutamate-1-semialdehyde aminotransferase (EC 5.4.3.8).
- fur. Sites: TTAGAATAATTCCAA at -124 (score 4.9); TTGGAATCATTATTA at -83 (score 4.7). Genes: fur (ABC1780): Transcriptional regulator for iron transport and metabolism.

Biological process: Oxidative stress response; Peroxide stress response
Effector: Hydrogen peroxide; Manganese ion, (Mn2+); Iron ion, (Fe2+)
Regulator family: FUR
Regulator locus tag: ABC1322
Regulog: PerR - Bacillales
